Reaction: H2O + Inositol 1,2,3,4,5-pentakisphosphate <-> Phosphate + Inositol 1,2,3,4-tetrakisphosphate (SABIO-RK)

Homo sapiens: phosphoinositide 5-phosphatase (EC 3.1.3.36), INPPL1 (O15357). Source: Comparative mechanistic and substrate specificity study of inositol polyphosphate 5-phosphatase Schizosaccharomyces pombe Synaptojanin and SHIP2 (PMID 15316017).
  H2O + Inositol 1,2,3,4,5-pentakisphosphate => Inositol 1,2,3,4-tetrakisphosphate + Phosphate; cofactor Mg2+
  values for wildtype SHIP2, pH 7.4, 30.0 °C: kcat/Km(Inositol 1,2,3,4,5-pentakisphosphate) 7.8e+05 M^-1 s^-1